# FAM20C (FAM20C golgi associated secretory pathway kinase)

Organism: Homo sapiens
Source: PhosphoSitePlus kinase-substrate dataset
Notation: residue and position, then seven residues on each side, with modifiable residues in lower case

Substrates (9):
- ERO1A (endoplasmic reticulum oxidoreductase 1 alpha): S145 GAVDEsLsEETQkAV in ERO1 (in vivo)
- VWF (von Willebrand factor): S1517 GEADFNRsKEFMEEV in VWA (in vitro); S1613 MVTGNPAsDEIKRLP in VWA (in vitro)
- HRC (histidine rich calcium binding protein): S96 EKEDEDVsKEyGHLL (in vivo, mouse kinase); S96 EKEDEDVsKEyGHLL (in vitro)
- PCSK9 (proprotein convertase subtilisin/kexin type 9): S47 ELVLALRsEEDGLAE (in vivo and in vitro)
- FGF23 (fibroblast growth factor 23): S180 IPRRHtRsAEDDSER (in vivo, mouse kinase); S207 TPAPASCsQELPsAE (in vivo, mouse kinase); S212 SCsQELPsAEDNSPM (in vivo, mouse kinase); S180 IPRRHtRsAEDDSER (in vivo and in vitro)
- PCSK7 (proprotein convertase subtilisin/kexin type 7): S505 AIPQSPRsLEVLWNV (in vitro)
- P4HB (prolyl 4-hydroxylase subunit beta): S357 KIKPHLMsQELPEDW (in vitro)
- FAM20C (FAM20C golgi associated secretory pathway kinase): S106 SsNLSSHsLEKLPPA (in vivo)
- AHSG (alpha 2-HS glycoprotein): S330 VVsLGsPsGEVsHPR (in vitro)
